Organism: Homo sapiens

Regulation collected from pathway and interaction resources:
- BIRC6+RPS27A complex activates [this gene product] [SIGNOR; PMID 34199813]
- BIRC6+UBA52 complex activates [this gene product] [SIGNOR; PMID 34199813]
- BIRC6+UBB complex activates [this gene product] [SIGNOR; PMID 34199813]
- BIRC6+UBC complex activates [this gene product] [SIGNOR; PMID 34199813]
- ERLIN1+ERLIN2 complex activates [this gene product] [SIGNOR; PMID 21610068]
- RPS27A+UBE2A complex activates [this gene product] [SIGNOR; PMID 34199813]
- RPS27A+UBE2B complex activates [this gene product] [SIGNOR; PMID 34199813]
- RPS27A+UBE2C complex activates [this gene product] [SIGNOR; PMID 34199813]
- RPS27A+UBE2D1 complex activates [this gene product] [SIGNOR; PMID 34199813]
- RPS27A+UBE2D2 complex activates [this gene product] [SIGNOR; PMID 34199813]
- RPS27A+UBE2D3 complex activates [this gene product] [SIGNOR; PMID 34199813]
- RPS27A+UBE2D4 complex activates [this gene product] [SIGNOR; PMID 34199813]
- RPS27A+UBE2E1 complex activates [this gene product] [SIGNOR; PMID 34199813]
- RPS27A+UBE2E2 complex activates [this gene product] [SIGNOR; PMID 34199813]
- RPS27A+UBE2E3 complex activates [this gene product] [SIGNOR; PMID 34199813]
- RPS27A+UBE2G1 complex activates [this gene product] [SIGNOR; PMID 34199813]
- RPS27A+UBE2G2 complex activates [this gene product] [SIGNOR; PMID 34199813]
- RPS27A+UBE2H complex activates [this gene product] [SIGNOR; PMID 34199813]
- RPS27A+UBE2I complex activates [this gene product] [SIGNOR; PMID 34199813]
- RPS27A+UBE2J1 complex activates [this gene product] [SIGNOR; PMID 34199813]
- RPS27A+UBE2J2 complex activates [this gene product] [SIGNOR; PMID 34199813]
- RPS27A+UBE2K complex activates [this gene product] [SIGNOR; PMID 34199813]
- RPS27A+UBE2L3 complex activates [this gene product] [SIGNOR; PMID 34199813]
- RPS27A+UBE2L5 complex activates [this gene product] [SIGNOR; PMID 34199813]
- RPS27A+UBE2L6 complex activates [this gene product] [SIGNOR; PMID 34199813]
- RPS27A+UBE2M complex activates [this gene product] [SIGNOR; PMID 34199813]
- RPS27A+UBE2N complex activates [this gene product] [SIGNOR; PMID 34199813]
- RPS27A+UBE2NL complex activates [this gene product] [SIGNOR; PMID 34199813]
- RPS27A+UBE2Q1 complex activates [this gene product] [SIGNOR; PMID 34199813]
- RPS27A+UBE2Q2 complex activates [this gene product] [SIGNOR; PMID 34199813]
- RPS27A+UBE2R2 complex activates [this gene product] [SIGNOR; PMID 34199813]
- RPS27A+UBE2S complex activates [this gene product] [SIGNOR; PMID 34199813]
- RPS27A+UBE2T complex activates [this gene product] [SIGNOR; PMID 34199813]
- RPS27A+UBE2U complex activates [this gene product] [SIGNOR; PMID 34199813]
- RPS27A+UBE2V1 complex activates [this gene product] [SIGNOR; PMID 34199813]
- RPS27A+UBE2V2 complex activates [this gene product] [SIGNOR; PMID 34199813]
- RPS27A+UBE2W complex activates [this gene product] [SIGNOR; PMID 34199813]
- RPS27A+UBE2Z complex activates [this gene product] [SIGNOR; PMID 34199813]
- UBA52+UBE2A complex activates [this gene product] [SIGNOR; PMID 34199813]
- UBA52+UBE2B complex activates [this gene product] [SIGNOR; PMID 34199813]
- UBA52+UBE2C complex activates [this gene product] [SIGNOR; PMID 34199813]
- UBA52+UBE2D1 complex activates [this gene product] [SIGNOR; PMID 34199813]
- UBA52+UBE2D2 complex activates [this gene product] [SIGNOR; PMID 34199813]
- UBA52+UBE2D3 complex activates [this gene product] [SIGNOR; PMID 34199813]
- UBA52+UBE2D4 complex activates [this gene product] [SIGNOR; PMID 34199813]
- UBA52+UBE2E1 complex activates [this gene product] [SIGNOR; PMID 34199813]
- UBA52+UBE2E2 complex activates [this gene product] [SIGNOR; PMID 34199813]
- UBA52+UBE2E3 complex activates [this gene product] [SIGNOR; PMID 34199813]
- UBA52+UBE2G1 complex activates [this gene product] [SIGNOR; PMID 34199813]
- UBA52+UBE2G2 complex activates [this gene product] [SIGNOR; PMID 34199813]
- UBA52+UBE2H complex activates [this gene product] [SIGNOR; PMID 34199813]
- UBA52+UBE2I complex activates [this gene product] [SIGNOR; PMID 34199813]
- UBA52+UBE2J1 complex activates [this gene product] [SIGNOR; PMID 34199813]
- UBA52+UBE2J2 complex activates [this gene product] [SIGNOR; PMID 34199813]
- UBA52+UBE2K complex activates [this gene product] [SIGNOR; PMID 34199813]
- UBA52+UBE2L3 complex activates [this gene product] [SIGNOR; PMID 34199813]
- UBA52+UBE2L5 complex activates [this gene product] [SIGNOR; PMID 34199813]
- UBA52+UBE2L6 complex activates [this gene product] [SIGNOR; PMID 34199813]
- UBA52+UBE2M complex activates [this gene product] [SIGNOR; PMID 34199813]
- UBA52+UBE2N complex activates [this gene product] [SIGNOR; PMID 34199813]
- UBA52+UBE2NL complex activates [this gene product] [SIGNOR; PMID 34199813]
- UBA52+UBE2Q1 complex activates [this gene product] [SIGNOR; PMID 34199813]
- UBA52+UBE2Q2 complex activates [this gene product] [SIGNOR; PMID 34199813]
- UBA52+UBE2R2 complex activates [this gene product] [SIGNOR; PMID 34199813]
- UBA52+UBE2S complex activates [this gene product] [SIGNOR; PMID 34199813]
- UBA52+UBE2T complex activates [this gene product] [SIGNOR; PMID 34199813]
- UBA52+UBE2U complex activates [this gene product] [SIGNOR; PMID 34199813]
- UBA52+UBE2V1 complex activates [this gene product] [SIGNOR; PMID 34199813]
- UBA52+UBE2V2 complex activates [this gene product] [SIGNOR; PMID 34199813]
- UBA52+UBE2W complex activates [this gene product] [SIGNOR; PMID 34199813]
- UBA52+UBE2Z complex activates [this gene product] [SIGNOR; PMID 34199813]
- UBB+UBE2A complex activates [this gene product] [SIGNOR; PMID 34199813]
- UBB+UBE2B complex activates [this gene product] [SIGNOR; PMID 34199813]
- UBB+UBE2C complex activates [this gene product] [SIGNOR; PMID 34199813]
- UBB+UBE2D1 complex activates [this gene product] [SIGNOR; PMID 34199813]
- UBB+UBE2D2 complex activates [this gene product] [SIGNOR; PMID 34199813]
- UBB+UBE2D3 complex activates [this gene product] [SIGNOR; PMID 34199813]
- UBB+UBE2D4 complex activates [this gene product] [SIGNOR; PMID 34199813]
- UBB+UBE2E1 complex activates [this gene product] [SIGNOR; PMID 34199813]
- UBB+UBE2E2 complex activates [this gene product] [SIGNOR; PMID 34199813]
- UBB+UBE2E3 complex activates [this gene product] [SIGNOR; PMID 34199813]
- UBB+UBE2G1 complex activates [this gene product] [SIGNOR; PMID 34199813]
- UBB+UBE2G2 complex activates [this gene product] [SIGNOR; PMID 34199813]
- UBB+UBE2H complex activates [this gene product] [SIGNOR; PMID 34199813]
- UBB+UBE2I complex activates [this gene product] [SIGNOR; PMID 34199813]
- UBB+UBE2J1 complex activates [this gene product] [SIGNOR; PMID 34199813]
- UBB+UBE2J2 complex activates [this gene product] [SIGNOR; PMID 34199813]
- UBB+UBE2K complex activates [this gene product] [SIGNOR; PMID 34199813]
- UBB+UBE2L3 complex activates [this gene product] [SIGNOR; PMID 34199813]
- UBB+UBE2L5 complex activates [this gene product] [SIGNOR; PMID 34199813]
- UBB+UBE2L6 complex activates [this gene product] [SIGNOR; PMID 34199813]
- UBB+UBE2M complex activates [this gene product] [SIGNOR; PMID 34199813]
- UBB+UBE2N complex activates [this gene product] [SIGNOR; PMID 34199813]
- UBB+UBE2NL complex activates [this gene product] [SIGNOR; PMID 34199813]
- UBB+UBE2Q1 complex activates [this gene product] [SIGNOR; PMID 34199813]
- UBB+UBE2Q2 complex activates [this gene product] [SIGNOR; PMID 34199813]
- UBB+UBE2R2 complex activates [this gene product] [SIGNOR; PMID 34199813]
- UBB+UBE2S complex activates [this gene product] [SIGNOR; PMID 34199813]
- UBB+UBE2T complex activates [this gene product] [SIGNOR; PMID 34199813]
- UBB+UBE2U complex activates [this gene product] [SIGNOR; PMID 34199813]
- UBB+UBE2V1 complex activates [this gene product] [SIGNOR; PMID 34199813]
- UBB+UBE2V2 complex activates [this gene product] [SIGNOR; PMID 34199813]
- UBB+UBE2W complex activates [this gene product] [SIGNOR; PMID 34199813]
- UBB+UBE2Z complex activates [this gene product] [SIGNOR; PMID 34199813]
- UBC+UBE2A complex activates [this gene product] [SIGNOR; PMID 34199813]
- UBC+UBE2B complex activates [this gene product] [SIGNOR; PMID 34199813]
- UBC+UBE2C complex activates [this gene product] [SIGNOR; PMID 34199813]
- UBC+UBE2D1 complex activates [this gene product] [SIGNOR; PMID 34199813]
- UBC+UBE2D2 complex activates [this gene product] [SIGNOR; PMID 34199813]
- UBC+UBE2D3 complex activates [this gene product] [SIGNOR; PMID 34199813]
- UBC+UBE2D4 complex activates [this gene product] [SIGNOR; PMID 34199813]
- UBC+UBE2E1 complex activates [this gene product] [SIGNOR; PMID 34199813]
- UBC+UBE2E2 complex activates [this gene product] [SIGNOR; PMID 34199813]
- UBC+UBE2E3 complex activates [this gene product] [SIGNOR; PMID 34199813]
- UBC+UBE2G1 complex activates [this gene product] [SIGNOR; PMID 34199813]
- UBC+UBE2G2 complex activates [this gene product] [SIGNOR; PMID 34199813]
- UBC+UBE2H complex activates [this gene product] [SIGNOR; PMID 34199813]
- UBC+UBE2I complex activates [this gene product] [SIGNOR; PMID 34199813]
- UBC+UBE2J1 complex activates [this gene product] [SIGNOR; PMID 34199813]
- UBC+UBE2J2 complex activates [this gene product] [SIGNOR; PMID 34199813]
- UBC+UBE2K complex activates [this gene product] [SIGNOR; PMID 34199813]
- UBC+UBE2L3 complex activates [this gene product] [SIGNOR; PMID 34199813]
- UBC+UBE2L5 complex activates [this gene product] [SIGNOR; PMID 34199813]
- UBC+UBE2L6 complex activates [this gene product] [SIGNOR; PMID 34199813]
- UBC+UBE2M complex activates [this gene product] [SIGNOR; PMID 34199813]
- UBC+UBE2N complex activates [this gene product] [SIGNOR; PMID 34199813]
- UBC+UBE2NL complex activates [this gene product] [SIGNOR; PMID 34199813]
- UBC+UBE2Q1 complex activates [this gene product] [SIGNOR; PMID 34199813]
- UBC+UBE2Q2 complex activates [this gene product] [SIGNOR; PMID 34199813]
- UBC+UBE2R2 complex activates [this gene product] [SIGNOR; PMID 34199813]
- UBC+UBE2S complex activates [this gene product] [SIGNOR; PMID 34199813]
- UBC+UBE2T complex activates [this gene product] [SIGNOR; PMID 34199813]
- UBC+UBE2U complex activates [this gene product] [SIGNOR; PMID 34199813]
- UBC+UBE2V1 complex activates [this gene product] [SIGNOR; PMID 34199813]
- UBC+UBE2V2 complex activates [this gene product] [SIGNOR; PMID 34199813]
- UBC+UBE2W complex activates [this gene product] [SIGNOR; PMID 34199813]
- UBC+UBE2Z complex activates [this gene product] [SIGNOR; PMID 34199813]

Intercellular roles and location: intracellular, transmembrane

Target: RNF170
Identifier: Q96K19
Protein name: E3 ubiquitin-protein ligase RNF170